IGF-1 signaling
Bos taurus pathway, WikiPathways WP2892
Classified as: signaling pathway

The activated IGF-1R (Insulin-like growth factor 1 receptor) regulates cellular adhesion, cytoskeletal organization and migration through interaction with adhesion molecules and integrin. In normal physiology the IGF-1R stimulates linear body growth, promotes neuronal survival and myelination, postnatal mammary gland development and lactation and is implicated in bone formation and renal function (Fortes et al,2013).

Interactions:
- IGF1 binds IGF1R {P}
- IGF1R {P} binds (SHC2, SHC1 {P}, SHC3, SHC4)
- IGF1R {P} binds IRS1 {P}:IRS2:PIK3 complex
- (SHC2, SHC1 {P}, SHC3, SHC4) binds (NRAS, HRAS, KRAS)
- (NRAS, HRAS, KRAS) binds (ARAF, BRAF, RAF1)
- (ARAF, BRAF, RAF1) binds (MAPK1, MAPK3, MAPK4, MAPK6, MAPK7, MAPK8, MAPK9, MAPK10, MAPK11, MAPK12, MAPK13, MAPK14, MAPK15)
- (ARAF, BRAF, RAF1) binds Transcription of target genes
- Transcription of target genes leads to Mitogenesis/Differentiation (dashed line)
- IRS1 {P}:IRS2:PIK3 complex binds (AKT1, AKT2, AKT3)
- (AKT1, AKT2, AKT3) inhibits BAD
- (AKT1, AKT2, AKT3) binds MTOR
- (AKT1, AKT2, AKT3) binds Transcription of target genes
- BAD leads to Cell Survival (dashed line)
- MTOR leads to Protein Synthesis (dashed line)

Genes and proteins (32): IGF1, IGF1R, SHC2, SHC1, SHC3, SHC4, MAPK1, MAPK3, MAPK4, MAPK6, MAPK7, MAPK8, MAPK9, MAPK10, MAPK11, MAPK12, MAPK13, MAPK14, MAPK15, IRS1, IRS2, AKT1, AKT2, AKT3, MTOR, BAD, NRAS, HRAS, KRAS, ARAF, BRAF, RAF1

References:
- Fortes MR et al. (2013) The IGF1 pathway genes and their association with age of puberty in cattle. Anim Genet. PMID 22554198
- Jones JI et al. (1995) Insulin-like growth factors and their binding proteins: biological actions. Endocr Rev. PMID 7758431